aklavinone 7-alpha-L-rhodosaminyltransferase
KEGG ortholog K15946
Symbol: aknS
EC: 2.4.1.326

Reactions catalysed
* Aklavinone + dTDP-beta-L-rhodosamine <=> Aclacinomycin T + dTDP (R09331)

Pathways
* Biosynthesis of type II polyketide products (map01057)
* Biosynthesis of secondary metabolites (map01110)

Functional classification
* Enzymes > 2. Transferases > 2.4  Glycosyltransferases > 2.4.1  Hexosyltransferases > 2.4.1.326  aklavinone 7-L-rhodosaminyltransferase

Cross-references
* CAZy: GT1

References
* Leimkuhler C et al. Characterization of rhodosaminyl transfer by the AknS/AknT glycosylation complex and its use in reconstituting the biosynthetic pathway of aclacinomycin A. J Am Chem Soc 129:10546-50 (2007) doi:10.1021/ja072909o
